Type: microRNA
Organism: Homo sapiens

Targets:
1. [this microRNA] represses the expression of CCR6 by post transcriptional regulation. PMID 24559209

Regulator: hsa-miR-518a-5p
Identifier: URS0000068BEA_9606